Reaction class: N1a-N2b:*-C2b:C1c-C1c
KEGG reaction class RC02352 (atom-type changes at the reaction centre, the different atoms and the matched atoms)

Substrate-product pairs
L-Tyrosine / Portulacaxanthin II
3,4-Dihydroxy-L-phenylalanine / Dopaxanthin

Reactions
L-Tyrosine + Betalamic acid <=> Portulacaxanthin II + H2O (R08825)
3,4-Dihydroxy-L-phenylalanine + Betalamic acid <=> Dopaxanthin + H2O (R08827)
